# mhpT

Organism: Escherichia coli K-12 MG1655
Source: RegulonDB 14.5
Location: 375459-376670, forward strand
Promoter sequences: the transcription start is the capital letter

Genes in order:
1. mhpT (b0353): 3-hydroxyphenylpropionate/3-hydroxycinnamate:H+ symporter

Transcription units:
- mhpT, from promoter mhpTp (sigma32), start -73 from mhpT, sequence acacgactgccggatgcgataaacgtcttgtccggcctacatttcgcccgtaggcagtcaTtaaatagttctgattacgcg; repressed by NsrR. Weak evidence.
